Sartorypyrone A, Sartorypyrone D, Sartorypyrone F, Sartorypyrone G and 7 more biosynthetic gene cluster from Aspergillus fumigatus Af293 (MIBiG BGC0002845)

Organism: Aspergillus fumigatus Af293 (NCBI taxon 330879)
Biosynthetic class: PKS, Type I (ketide length 6); terpene, Diterpene (precursor GGPP; prenyltransferases AFUA_8G02430; synthases SpyB)
Locus: AAHF00000000.1, positions 611460-657026. Evidence linking the locus to the compound: Heterologous expression [doi:10.1039/d3sc02226a]
Annotation: completeness complete, quality high, entry retired (validation failed).

Only half of the gene cluster has been tested experimentally, and is sufficient for the production of the compounds. It spans from 631,460 (start of SpyA, PKS) to 655,067 (stop codon of AFUA_8G02440)  

Compounds
- Sartorypyrone A: C28H40O5, 456.2876 Da; class Cyclic polyketide; moieties diterpene, meroterpenoid, triacetic acid lactone; SMILES CC1=CC(=C(C(=O)O1)C/C=C(\C)/CC/C=C(\C)/CC[C@@H]2C(=C)CC[C@@H](C2(C)C)OC(=O)C)O; structure evidence: NMR [doi:10.1039/d3sc02226a, doi:10.1016/j.tet.2013.07.078]; database ids chemspider:29784912, npatlas:NPA007035, pubchem:72547199, chebi:203993
- Sartorypyrone D: C26H38O4, 414.2770 Da; class Cyclic polyketide, Diterpenoid; moieties diterpene, triacetic acid lactone; SMILES C=C1[C@](CC/C(C)=C/CC/C(C)=C/CC2=C(O)C=C(C)OC2=O)([H])C(C)(C)[C@](O)([H])CC1; structure evidence: NMR [doi:10.1039/d3sc02226a]; database ids pubchem:132556961, chemspider:109107930
- Sartorypyrone F: C26H38O4, 414.2770 Da; class Cyclic polyketide, Diterpenoid; moieties diterpene, triacetic acid lactone; SMILES O[C@@]1([H])CC[C@@]([C@@]2([H])CC/C(C)=C/CC3=C(O)C=C(C)OC3=O)(C)[C@](CCC2=C)([H])C1(C)C; structure evidence: NMR [doi:10.1039/d3sc02226a]
- Sartorypyrone G: C28H40O5, 456.2876 Da; class Cyclic polyketide, Diterpenoid; moieties diterpene, triacetic acid lactone; SMILES [H][C@]1(OC(C)=O)CC[C@@]([C@@]2([H])CC/C(C)=C/CC3=C(O)C=C(C)OC3=O)(C)[C@](CCC2=C)([H])C1(C)C; structure evidence: NMR [doi:10.1039/d3sc02226a]
- (2E,6E,14E)-16-(4-hydroxy-6-methyl-2-oxo-2H-pyran-3-yl)-2,6,14-trimethyl-10-methylenehexadeca-2,6,14-trienoic acid: also called geranylgeranyl-triacetate lactone carboxylic acid; C26H36O5, 428.2563 Da; class Cyclic polyketide, Diterpenoid; moieties diterpene, triacetic acid lactone; SMILES C=C(CCC/C(C)=C/CC1=C(O)C=C(C)OC1=O)CC/C=C(C)/CC/C=C(C(O)=O)\C; structure evidence: NMR [doi:10.1039/d3sc02226a]
- 4-hydroxy-6-methyl-3-((2E,10E)-3,11,15-trimethyl-7-methylenehexadeca-2,10,14-trien-1-yl)-2H-pyran-2-one: also called geranylgeranyl-triacetate lactone; C26H38O3, 398.2821 Da; class Cyclic polyketide, Diterpenoid; moieties diterpene, triacetic acid lactone; SMILES C=C(CCC/C(C)=C/CC1=C(O)C=C(C)OC1=O)CC/C=C(C)/CC/C=C(C)\C; structure evidence: NMR [doi:10.1039/d3sc02226a]
- 3-((S,2E,10E)-14,15-dihydroxy-3,11,15-trimethyl-7-methylenehexadeca-2,10-dien-1-yl)-4-hydroxy-6-methyl-2H-pyran-2-one: also called sartorypyrone E; C26H40O5, 432.2876 Da; class Cyclic polyketide, Diterpenoid; moieties diterpene, triacetic acid lactone; SMILES C=C(CCC/C(C)=C/CC1=C(O)C=C(C)OC1=O)CC/C=C(C)/CC[C@H](O)C(C)(O)C; structure evidence: NMR [doi:10.1039/d3sc02226a]; database ids pubchem:146682796
- 3-((2E,10E)-13-((S)-3,3-dimethyloxiran-2-yl)-3,11-dimethyl-7-methylenetrideca-2,10-dien-1-yl)-4-hydroxy-6-methyl-2H-pyran-2-one: also called epoxygeranylgeranyl-triacetate lactone; C26H38O4, 414.2770 Da; class Cyclic polyketide, Diterpenoid; moieties diterpene, triacetic acid lactone; SMILES C=C(CCC/C(C)=C/CC1=C(O)C=C(C)OC1=O)CC/C=C(C)/CC[C@H](O2)C2(C)C; structure evidence: NMR [doi:10.1039/d3sc02226a]
- (S,E)-3-(10,11-dihydroxy-3,11-dimethyl-7-methylenedodec-2-en-1-yl)-4-hydroxy-6-methyl-2H-pyran-2-one: also called dihydroxyfarnesyl-triacetate lactone; C21H32O5, 364.2250 Da; class Cyclic polyketide, Sesquiterpenoid; moieties sesquiterpene, triacetic acid lactone; SMILES C=C(CCC/C(C)=C/CC1=C(O)C=C(C)OC1=O)CC[C@H](O)C(C)(O)C; structure evidence: NMR [doi:10.1039/d3sc02226a]
- (S,E)-4-hydroxy-3-(10-hydroxy-11-methoxy-3,11-dimethyl-7-methylenedodec-2-en-1-yl)-6-methyl-2H-pyran-2-one: also called 17-methoxy-16-hydroxyfarnesyl-triacetate lactone; C22H34O5, 378.2406 Da; class Cyclic polyketide, Sesquiterpenoid; moieties sesquiterpene, triacetic acid lactone; SMILES C=C(CCC/C(C)=C/CC1=C(O)C=C(C)OC1=O)CC[C@H](O)C(C)(OC)C; structure evidence: NMR [doi:10.1039/d3sc02226a]
- (S,E)-3-(9-(3,3-dimethyloxiran-2-yl)-3-methyl-7-methylenenon-2-en-1-yl)-4-hydroxy-6-methyl-2H-pyran-2-one: also called epoxyfarnesyl-triacetate lactone; C21H30O4, 346.2144 Da; class Cyclic polyketide, Sesquiterpenoid; moieties sesquiterpene, triacetic acid lactone; SMILES C=C(CCC/C(C)=C/CC1=C(O)C=C(C)OC1=O)CC[C@H]2C(C)(O2)C; structure evidence: NMR [doi:10.1039/d3sc02226a]

Enzyme order: SpyA -> SpyF -> SpyC -> SpyD -> SpyD => Sartorypyrone G (C=C1[C@](CC/C(C)=C/CC/C(C)=C/CC2=C(O)C=C(C)OC2=O)([H])C(C)(C)[C@](OC(C)=O)([H])CC1) [doi:10.1039/d3sc02226a]

Annotated genes
- SpyC (AFUA_8G02350): FAD-dependent monooxygenase
- SpyF (AFUA_8G02410): GGPP prenyltransferase
- SpyB (AFUA_8G02390): Acetyltransferase

References: doi:10.1039/d3sc02226a, doi:10.1016/j.tet.2013.07.078